# Mur regulon

Organism: Silicibacter pomeroyi DSS-3
Source: RegPrecise 3
Regulator type: Transcription factor
Regulation mode: repressor
Size: 5 genes in 2 operons
Method: comparative genomics reconstruction; positions are relative to the first gene's start codon

Regulated operons:
- irr. Site: GATGAGAATGAAATTCATT at -76 (score 4.2). Genes: irr (SPOA0445): Iron-responsive regulator Irr.
- sitA-sitB-sitC-sitD. Sites: CTTGCGAATAATTCTCAAT at -84 (score 5.3); GTTGCGAATGGTTCTCATA at -53 (score 5). Genes: sitA (SPO3366): Manganese ABC transporter, periplasmic-binding protein SitA; sitB (SPO3365): Manganese ABC transporter, ATP-binding protein SitB; sitC (SPO3364): Manganese ABC transporter, inner membrane permease protein SitC; sitD (SPO3363): Manganese ABC transporter, inner membrane permease protein SitD.

Biological process: Manganese homeostasis
Effector: Manganese ion, (Mn2+)
Regulator family: FUR
Regulator locus tag: SPO2477
Regulog: Mur - Rhodobacterales
